Ark2c (MGI:MGI:2444521)
Organism: Mus musculus
Type: Gene Ontology causal activity model

Annotated activities:
- Ark2c acts causally upstream of or within motor neuron axon guidance [PMID 23610558]
- Ark2c acts causally upstream of or within protein polyubiquitination [PMID 23610558]
- Ark2c acts causally upstream of or within limb development [PMID 23610558]
- Ark2c acts causally upstream of or within muscle structure development [PMID 23610558]
- Ark2c acts causally upstream of or within innervation [PMID 23610558]
- Ark2c acts causally upstream of or within axonogenesis [PMID 23610558]
- Ark2c acts causally upstream of or within protein catabolic process [PMID 23610558]
- Ark2c acts causally upstream of or within forelimb morphogenesis [PMID 23610558]
- Ark2c acts causally upstream of or within positive regulation of BMP signaling pathway [PMID 23610558]
- Ark2c has protein binding [PMID 23610558]
- Ark2c has ubiquitin protein ligase activity [PMID 23610558]
Other statements:
- Ark2c (located in nucleus) [PMID 23610558]
- Ark2c (part of protein-containing complex) [PMID 23610558]